Dvl3: innate immunity interactions
Curated in InnateDB. Organism: Mus musculus.

Dvl3 interacts with Nxn (physical association). anti tag coimmunoprecipitation, fibroblast, embryonic fibroblast cell line, PMID 20400501